Curated chemical-gene interactions, Comparative Toxicogenomics Database
Organism: organism not stated

The compound results in decreased activity of protein:
- PARP1 (PMID 33271260)

Compound: PARP-1 inhibitor DHC-1 (MeSH C000717808)
